Organism: Rhodococcus erythropolis (strain PR4 / NBRC 100887)

Sub-pathway: 1-deoxy-D-xylulose 5-phosphate from D-glyceraldehyde 3-phosphate and pyruvate
Step 1 of 1: 1-deoxy-D-xylulose-5-phosphate synthase, gene dxs (RER_28360), UniProt C0ZYV9, EC 2.2.1.7
  D-glyceraldehyde 3-phosphate + pyruvate + H(+) = 1-deoxy-D-xylulose 5-phosphate + CO2 [RHEA:12605]
  Cofactors: Mg(2+), thiamine diphosphate
  Function: Catalyzes the acyloin condensation reaction between C atoms 2 and 3 of pyruvate and glyceraldehyde 3-phosphate to yield 1-deoxy-D-xylulose-5-phosphate (DXP).
  Evidence for the pathway: by sequence model

Pathway: 1-deoxy-D-xylulose 5-phosphate biosynthesis (metabolic intermediate biosynthesis) in Rhodococcus erythropolis (strain PR4 / NBRC 100887).
